Organism: Pseudomonas aeruginosa PAO1
Location: Outer Membrane
General function: transport, pyoverdine biosynthetic process
Specific function: transporter activity, lipid binding, efflux transmembrane transporter activity, efflux transmembrane transporter activity, efflux transmembrane transporter activity, efflux transmembrane transporter activity, efflux transmembrane transporter activity, efflux transmembrane transporter activity

Protein: probable outer membrane protein precursor (opmQ, PA2391)